Inhibition of Mitochondrial Metabolism Leads to Selective Eradication of Cells Adapted to Acidic Microenvironment
Inhibition of Mitochondrial Metabolism Leads to Selective Eradication of Cells Adapted to Acidic Microenvironment. Martina Koncošová, et al. Int J Mol Sci. 2021 Oct;22(19):10790. PMC8509312, F6

Partitioning of metabolic flow between the production of ATP and NADPH. ATP—adenosine triphosphate, CIT—citrate, GLU—glucose, G6P—glucose-6-phosphate, Gln—glutamine, Glu—glutamate, IDH1(2)—isocitrate dehydrogenase 1(2), LAC—lactate, MAL—malate, NAD(P)H—nicotinamide adenine dinucleotide (phosphate), NNT—nicotinamide nucleotide transhydrogenase, 2-OG—2-oxoglutarate, OXPHOS—mitochondrial oxidative phosphorylation system, PPP—pentose phosphate pathway, PYR—pyruvate.

Candidate Homo sapiens genes, from OCR of the figure and alias matching: CIT, IDH2, MAL, NNT
